Organism: Homo sapiens

Steps, following the curated links (steps without a link are placed after those that make their inputs):

1. pagA binds ANTXR2
Reaction: PA83 [extracellular region] + CMG2 [plasma membrane] → pagA:ANTXR2 [plasma membrane]
Extracellular pagA (PA83, full length Protective Antigen - Petosa et al. 1997) produced by Bacillus anthracis binds to either of two isoforms of ANTXR2 (Anthrax Toxin Receptor 2, also known as CMG2 - Scobie et al. 2003) in the plasma membrane of a target human cell. The physiological ligand for ANTXR2 is not known, but this receptor has been shown to be the primary receptor involved in anthrax toxin pathogenesis (Liu et al. 2009). While some studies suggest that ANTXR2 is associated with palmitoylated LRP6 (low density lipoprotein receptor related protein 6 - Abrami et al. 2008) in the plasma membrane and that the latter protein can function as a co-receptor (Wei et al. 2006), the role of LRP6 in PA83 uptake remains uncertain (reviewed by van der Goot & Young 2009) and no function for LRP6 is annotated here.
Where:
  PA83 = complex of 2 Ca2+, pagA
  CMG2 = any of ANTXR2-1, ANTXR2-4
  pagA:ANTXR2 = complex of PA83, CMG2
PMID: 9039918, 19732789, 19617532, 18717822, 12700348, 16564009
Next: step 2

2. Furin cleaves ANTXR2-bound pagA to yield pagA(197-794)
Reaction: pagA:ANTXR2 [plasma membrane] → pagA(197-794):ANTXR2 [plasma membrane] + pagA(30-196) [extracellular region]
Enzyme or catalyst: Furin [plasma membrane], serine-type endopeptidase activity (EC 3.4.21.-)
Inhibitors (-): FURIN:FURIN inhibitors [plasma membrane]
Furin or a related protease at the cell surface cleaves ANTXR2-bound pagA (Anthrax Protective Antigen, full-length). The larger cleavage product, pagA(197-794), remains bound to the receptor while a smaller product, pagA(30-196), is released into the extracellular space (Klimpel et al, 1992; Molloy et al. 1992).
Where:
  pagA(197-794):ANTXR2 = complex of pagA(197-794):Ca2+, CMG2
  pagA(197-794):Ca2+ = complex of 2 Ca2+, pagA(197-794)
  FURIN:FURIN inhibitors = complex of FURIN inhibitors, Furin
  FURIN inhibitors = any of capric acid, pirfenidone, MI-1148
  capric acid = decanoic acid [Guide to Pharmacology:5532]
  pirfenidone = pirfenidone [Guide to Pharmacology:7532]
  MI-1148 = MI-1148 [Guide to Pharmacology:8601]
PMID: 1438214, 1644824
Next: step 3

3. ANTXR2-bound pagA(197-794) forms oligomers
Reaction: 8 pagA(197-794):ANTXR2 → 8(PA63:ANTXR2)
Location: plasma membrane
ANTXR2 (Anthrax Receptor 2)-bound pagA(197-794) (protective antigen, large fragment) forms oligomers in the target cell plasma membrane. Initial studies indicated that these were heptamers (Lacy et al. 2004; Santelli et al. 2004; Wigelsworth et al. 2004; Young and Collier 2007). More recent work has established that octamers also form and suggests that the octaneric structure is more stable under physiological conditions (Kintzer et al. 2009, 2010). Formation of the latter structure is thus annotated here.
Where:
  8(PA63:ANTXR2) = complex of 8 pagA(197-794):ANTXR2
PMID: 20433851, 19627991, 15326297, 17335404, 15243628, 15044490
Next: step 4

4. cya and lef bind to pagA(197-794):ANTXR2 oligomer
Reaction: 2 lef [extracellular region] + 8(PA63:ANTXR2) [plasma membrane] + 2 cya [extracellular region] → EF:LF:8(PA63:ANTXR2) [plasma membrane]
The enzyme components of anthrax toxins cya (also known as EF, Edema Factor - Robertson et al. 1988) and lef (also known as LF, Lethal Factor - Bragg & Robertson 1989; Klimpel et al. 1994) bind to pagA(197-794):ANTXR2 (protective antigen, large fragment: Anthrax receptor 2) oligomers on the target cell surface. Binding of the two toxins to an oligomer is competitive and as many as four toxin molecules can bind to one oligomer (Elliott et al. 2000; Pimental et al. 2004).
Where:
  lef (as a complex) = complex of Zn2+, lef
  EF:LF:8(PA63:ANTXR2) = complex of 8(PA63:ANTXR2), 2 lef, 2 cya
PMID: 10828989, 7854123, 3149607, 15313199, 2509294
Next: step 5

5. Endocytosis of cya:lef:(pagA(197-794):ANTXR2 oligomer) (plasma membrane to endosome membrane)
Reaction: EF:LF:8(PA63:ANTXR2) [plasma membrane] → EF:LF:8(PA63:ANTXR2) [endosome membrane]
cya (Anthrax EF, edema factor) and lef (LF, lethal factor) toxins bound to pagA(197-794):ANTXR2 (protective antigen, large fragment:Anthrax receptor 1) oligomer on the plasma membrane of the target cell, are localized into clathrin coated vesicles and transported to endosomes. Depletion of target cell ARAP3 (ArfGAP with RhoGAP domain, ankyrin repeat and PH domain 3) partly blocks endocytosis (Lu et al. 2004), but this effect may be indirect and has not been characterized at a molecular level (van der Goot & Young 2009).
PMID: 19732789, 12551953, 15569923
Next: step 6

6. pagA(197-794):ANTRX2 oligomer transports cya and lef (target cell endosome to cytosol)
Reaction: EF:LF:8(PA63:ANTXR2) [endosome membrane] → cya [cytosol] + 8(PA63:ANTXR2) [endosome membrane] + lef [cytosol]
Enzyme or catalyst: EF:LF:8(PA63:ANTXR2) [endosome membrane], transmembrane protein transporter activity (active unit: 8(PA63:ANTXR2))
Activated by: H+ [endosome lumen] | PDCD6IP [cytosol]
Through the action of vacuolar ATPase the pH of the target cell early endosome is lowered. In this environment, paga (PA63, Anthrax protective antigen, large fragment) dissociates from its receptor and forms an oligomeric channel in the endosome membrane through which the anthrax cya (EF, edema factor) and lef (LF, lethal factor) pass (Milne et al. 1994). Entry of cya and lef into the target cell cytosol is thought to be mediated by back fusion of intraluminal vesicles with the late endosomal membrane and to be positively regulated by PDCD6IP / ALIX protein (Abrami et al. 2004).
PMID: 15337774, 8051159
Next: step 15, step 16, step 14, step 17, step 18, step 19, step 13

7. pagA binds ANTXR1
Reaction: TEM8 [plasma membrane] + PA83 [extracellular region] → pagA:ANTXR1 [plasma membrane]
Extracellular pagA (also known as PA83 - full length Protective Antigen - Petosa et al. 1997) produced by Bacillus anthracis binds to either of two isoforms of ANTXR1 (Anthrax Toxin Receptor 1, also known as TEM8 - Bradley et al. 2001; Liu and Leppla 2003) in the plasma membrane of a target human cell. The physiological ligand for ANTXR1 is not known nor are the physiological roles of the two ANTRX1 isoforms. Although ANTXR1 can act as a relatively low affinity pagA receptor in tissue culture model systems, it does not play a primary role in anthrax toxin induced effects in mouse models (Liu et al. 2009). While some studies suggest that ANTXR1 is associated with palmitoylated LRP6 (low density lipoprotein receptor related protein 6 - Abrami et al. 2008) in the plasma membrane and that the latter molecule can function as a co-receptor (Wei et al. 2006), the role of LRP6 in PA83 uptake remains uncertain (reviewed by van der Goot & Young 2009) and no function for LRP6 is annotated here.
Where:
  TEM8 = any of ANTXR1-1, ANTXR1-2
  pagA:ANTXR1 = complex of TEM8, PA83
PMID: 9039918, 19732789, 19617532, 11700562, 18717822, 16564009, 12468536
Next: step 8

8. Furin cleaves ANTXR1-bound pagA to yield pagA(197-794)
Reaction: pagA:ANTXR1 [plasma membrane] → pagA(197-794):ANTXR1 [plasma membrane] + pagA(30-196) [extracellular region]
Enzyme or catalyst: Furin [plasma membrane], serine-type endopeptidase activity (EC 3.4.21.-)
Inhibitors (-): FURIN:FURIN inhibitors [plasma membrane]
Furin or a related protease at the cell surface cleaves ANTXR1-bound pagA (Anthrax Protective Antigen, full-length). The larger cleavage product, pagA(197-794), remains bound to the receptor while a smaller product, pagA(30-196), is released into the extracellular space (Klimpel et al, 1992; Molloy et al. 1992).
Where:
  pagA(197-794):ANTXR1 = complex of TEM8, pagA(197-794):Ca2+
PMID: 1438214, 1644824
Next: step 9

9. ANTXR1-bound pagA(197-794) forms oligomers
Reaction: 8 pagA(197-794):ANTXR1 → 8(PA63:ANTXR1)
Location: plasma membrane
ANTXR1 (Anthrax Receptor 1)-bound pagA(197-794) (protective antigen, large fragment) forms oligomers in the target cell plasma membrane. Initial studies indicated that these were heptamers (Lacy et al. 2004; Santelli et al. 2004; Wigelsworth et al. 2004; Young and Collier 2007). More recent work has established that octamers also form and suggests that the octaneric structure is more stable under physiological conditions (Kintzer et al. 2009, 2010). Formation of the latter structure is thus annotated here.
Where:
  8(PA63:ANTXR1) = complex of 8 pagA(197-794):ANTXR1
PMID: 20433851, 19627991, 15326297, 17335404, 15243628, 15044490
Next: step 10

10. cya and lef bind to pagA(197-794):ANTXR1 oligomer
Reaction: 2 lef [extracellular region] + 2 cya [extracellular region] + 8(PA63:ANTXR1) [plasma membrane] → EF:LF:8(PA63:ANTXR1) [plasma membrane]
The enzyme components of anthrax toxins cya (also known as EF, Edema Factor - Robertson et al. 1988) and lef (also known as LF, Lethal Factor - Bragg & Robertson 1989; Klimpel et al. 1994) bind to pagA(197-794):ANTXR1 (protective antigen, large fragment: Anthrax receptor 1) oligomers on the target cell surface. Binding of the two toxins to an oligomer is competitive and as many as four toxin molecules can bind to one oligomer (Elliott et al. 2000; Pimental et al. 2004).
Where:
  EF:LF:8(PA63:ANTXR1) = complex of 2 lef, 2 cya, 8(PA63:ANTXR1)
PMID: 10828989, 7854123, 3149607, 15313199, 2509294
Next: step 11

11. Endocytosis of cya:lef:(pagA(197-794):ANTXR1 oligomer) (plasma membrane to endosome membrane)
Reaction: EF:LF:8(PA63:ANTXR1) [plasma membrane] → EF:LF:8(PA63:ANTXR1) [endosome membrane]
cya (Anthrax EF, edema factor) and lef (LF, lethal factor) toxins bound to pagA(197-794):ANTXR1 (protective antigen, large fragment:Anthrax receptor 1) oligomer on the plasma membrane of the target cell, are localized into clathrin coated vesicles and transported to endosomes. Depletion of target cell ARAP3 (ArfGAP with RhoGAP domain, ankyrin repeat and PH domain 3) partly blocks endocytosis (Lu et al. 2004), but this effect may be indirect and has not been characterized at a molecular level (van der Goot & Young 2009).
PMID: 19732789, 12551953, 15569923
Next: step 12

12. pagA(197-794):ANTRX1 oligomer transports cya and lef (target cell endosome to cytosol)
Reaction: EF:LF:8(PA63:ANTXR1) [endosome membrane] → cya [cytosol] + 8(PA63:ANTXR1) [endosome membrane] + lef [cytosol]
Enzyme or catalyst: EF:LF:8(PA63:ANTXR1) [endosome membrane], transmembrane protein transporter activity (active unit: 8(PA63:ANTXR1))
Activated by: PDCD6IP [cytosol] | H+ [endosome lumen]
Through the action of vacuolar ATPase the pH of the target cell early endosome is lowered. In this environment, pagA (197-794) (PA63, Anthrax protective antigen, large fragment) dissociates from its receptor and forms an oligomeric channel in the endosome membrane through which the anthrax cya (EF, edema factor) and lef (LF, lethal factor) pass (Milne et al. 1994). Entry of cya and lef into the target cell cytosol is thought to be mediated by back fusion of intraluminal vesicles with the late endosomal membrane and to be positively regulated by PDCD6IP / ALIX protein (Abrami et al. 2004).
PMID: 15337774, 8051159
Next: step 15, step 16, step 14, step 17, step 18, step 19, step 13

13. Anthrax lef cleaves target cell MAP2K7 (MEK7)
Reaction: MAP2K7 → MAP2K7(?-419) + MAP2K7(2-?)
Location: cytosol
Enzyme or catalyst: lef, metallopeptidase activity
lef (Anthrax LF, lethal factor) a zinc metalloprotease (Klimpel et al, 1994) in the target cell cytosol, cleaves MAP2K7 (MEK7, mitogen activated protein kinase kinase 7) (Vitale et al. 2000).
PMID: 7854123, 11104681

14. Anthrax lef cleaves target cell MAP2K4 (MEK4)
Reaction: MAP2K4 → MAP2K4(1-?) + MAP2K4(?-399)
Location: cytosol
Enzyme or catalyst: lef, metallopeptidase activity
lef (Anthrax LF, lethal factor) a zinc metalloprotease (Klimpel et al, 1994) in the target cell cytosol, cleaves MAP2K4 (MEK4, mitogen activated protein kinase kinase 4) (Vitale et al. 2000).
PMID: 7854123, 11104681

15. Anthrax lef cleaves target cell MAP2K1 (MEK1)
Reaction: MAP2K1 → MAP2K1(2-8) + MAP2K1(9-393)
Location: cytosol
Enzyme or catalyst: lef, metallopeptidase activity
lef (Anthrax LF, lethal factor), a zinc metalloprotease (Klimpel et al, 1994) in the target cell cytosol, cleaves MAP2K1 (MEK1, mitogen activated protein kinase kinase 1) at the N-terminus. While the kinase domain of MAP2K1 is unaffected, an aminoterminal docking domain is disrupted by the cleavage and the protein fails to interact normally with substrates (Duesbery et al. 1998; Vitale et al. 1998).
PMID: 9703991, 7854123, 9563949

16. Anthrax lef cleaves target cell MAP2K3 (MEK3)
Reaction: MAP2K3-3 → MAP2k3b(1-26) + MAP2k3b(27-347)
Location: cytosol
Enzyme or catalyst: lef, metallopeptidase activity
lef (Anthrax LF, lethal factor) a zinc metalloprotease (Klimpel et al, 1994) in the target cell cytosol, cleaves MAP2K3 (MEK3, mitogen activated protein kinase kinase 3), isoform 3 (Pellizzari et al. 1999).
PMID: 10580119, 7854123

17. Anthrax lef cleaves target cell MAP2K6 (MEK6)
Reaction: MAP2K6-1 → MAP2K6-1(15-334) + MAP2K6-1(1-14)
Location: cytosol
Enzyme or catalyst: lef, metallopeptidase activity
lef (Anthrax LF, lethal factor) a zinc metalloprotease (Klimpel et al, 1994) in the target cell cytosol, cleaves MAP2K6 (MEK6, mitogen activated protein kinase kinase 6), isoform 1 (Vitale et al. 2000).
PMID: 7854123, 11104681

18. Anthrax lef cleaves target cell MAP2K2 (MEK2)
Reaction: MAP2K2 → MAP2K2(1-10) + MAP2K2(11-400)
Location: cytosol
Enzyme or catalyst: lef, metallopeptidase activity
lef (Anthrax LF, lethal factor) a zinc metalloprotease (Klimpel et al, 1994) in the target cell cytosol, cleaves MAP2K2 (MEK2, mitogen activated protein kinase kinase 2). While the kinase domain of MAP2K2 is unaffected, an aminoterminal docking domain is disrupted by the cleavage (Duesbery et al. 1998; Vitale et al. 1998).
PMID: 9703991, 7854123, 9563949

19. ATP => cAMP + PPi (EF)
Reaction: ATP → cAMP + PPi
Location: cytosol
Enzyme or catalyst: cya, adenylate cyclase activity (EC 4.6.1.1)
Activated by: CALM1:Ca2+
cya (EF, edema factor), transported to the cytosol of the target cell, catalyzes the synthesis of cAMP from ATP, in a reaction that requires target cell calmodulin (Leppla 1984; Labruyere et al. 1990).
Where:
  cAMP = 3',5'-cyclic AMP(1-)
  CALM1:Ca2+ = complex of Ca2+, CALM1
PMID: 6328915, 2114169

20. FURIN binds furin inhibitors
Reaction: FURIN inhibitors [extracellular region] + Furin [plasma membrane] → FURIN:FURIN inhibitors [plasma membrane]
Furin and related proprotein convertases (PCs) cleave the multibasic motifs R-X-R/K/X-R in precursor proteins, transforming latent proproteins into biologically active proteins and peptides. Furin is present both in the intracellular secretory pathway and at the cell surface. Intracellular furin processes its multiple normal cellular targets in the Golgi and secretory vesicle compartments. Cell surface furin-mediated cleavage of coat proteins of viral pathogens including influenza A-H5N1 (bird flu), flaviviruses, and Marburg and Ebola viruses and of anthrax and botulinum toxins, enables entry into host cells to cause disease onset (Braun & Sauter 2019). Cell surface furin inhibitors capric acid, pirfenidone (Burghardt et al. 2007) and MI-1148 (Hardes et al. 2015) inhibit furin activity thereby exhibiting a protective effect against some toxins and inhibiting the spread of several pathogenic viruses (Hardes et al. 2015). Inhibitors of PCs represent a potential therapeutic anti-SARS activity (Bergeron et al. 2005, Izaguirre 2019).
PMID: 31505793, 25974265, 31406574, 15596135, 17234158

Members (11): ANTXR1, ANTXR2, CALM1, FURIN, MAP2K1, MAP2K2, MAP2K3, MAP2K4, MAP2K6, MAP2K7, PDCD6IP
Bacillus anthracis genes: cya, lef, pagA

These steps make up the pathway: Uptake and function of anthrax toxins
Reactome R-HSA-5210891

Parent pathway: Uptake and actions of bacterial toxins

Bacillus anthracis bacteria target cells in an infected human through the action of three secreted bacterial proteins, lef (also known as LF, lethal factor), cya (also known as EF, edema factor), and pagA (also known as PA, protective antigen) (Turk 2007; Young and Collier 2007). lef is a protease that cleaves and inactivates many MAP2K (MAP kinase kinase, MEK) proteins (Duesbery et al. 1998; Vitale et al. 2000), disrupting MAP kinase signaling pathways. cya is an adenylate cyclase that mediates the constitutive production of cAMP (Leppla 1982), a molecule normally generated transiently in tightly regulated amounts in response to extracellular signals. Both lef and cya depend on pagA to enter their target cells, a strategy characteristic of bacterial binary toxins (Barth et al. 2004). pagA binds to the target cell receptors, is cleaved by furin or other cellular proteases, and thereupon forms an oligomer that exposes binding sites for lef and cya molecules (Young and Collier 2007). This complex is taken into the target cell by clathrin mediated endocytosis and delivered to endosomes. The low pH of the endosome causes the bacterial toxin complex to rearrange: the pagA oligomer forms a pore in the endosome membrane through which lef and cya molecules enter the target cell cytosol.
PMID: 15353562, 17335404, 9563949, 6285339, 17313374, 11104681